# Xylose transport system permease protein XylH (Xylose transport system permease protein xylH, xylH, UniProt P0AGI4)

Organism: Escherichia coli K-12

## Function
Involved in transporter activity. Part of the binding-protein-dependent transport system for D-xylose. Probably responsible for the translocation of the substrate across the membrane.

## Reactions it takes part in
xylose transport permease protein XylH => Xylose transport system permease protein XylH